Reaction: dCMP + dATP = dCDP + dADP
Mass and charge balanced.
Compounds:
- dCMP (MNXM266; chebi:57566), C9H12N3O7P, charge -2, SMILES NC1=NC(=O)N([C@H]2C[C@H](O)[C@@H](COP(=O)([O-])[O-])O2)C=C1
- dATP (MNXM286; chebi:61404), C10H12N5O12P3, charge -4, SMILES NC1=NC=NC2=C1N=CN2[C@H]1C[C@H](O)[C@@H](COP(=O)([O-])OP(=O)([O-])OP(=O)([O-])[O-])O1
- dCDP (MNXM411; chebi:58593), C9H12N3O10P2, charge -3, SMILES NC1=NC(=O)N([C@H]2C[C@H](O)[C@@H](COP(=O)([O-])OP(=O)([O-])[O-])O2)C=C1
- dADP (MNXM735047; chebi:57667), C10H12N5O9P2, charge -3, SMILES NC1=NC=NC2=C1N=CN2[C@H]1C[C@H](O)[C@@H](COP(=O)([O-])OP(=O)([O-])[O-])O1

The same reaction in each source database:
- BiGG: DADP C10H12N5O9P2 + DCDP C9H12N3O10P2 = DATP C10H12N5O12P3 + DCMP C9H12N3O7P
- VMH: dATP + dCMP => dADP + dCDP
- VMH: dCMP + dATP => dCDP + dADP

Names: Cytidylate kinase (dCMP,dATP); Cytidylate kinase (dCMP,dATP),nuclear

Source identifiers: BiGG CYTK13, BiGG CYTK13n, VMH CYTK13, VMH CYTK13n
MetaNetX MNXR97051
